Reaction catalysed:
- [1-beta-D-fructofuranosyl-(2->1)-]m+1 alpha-D-glucopyranoside + [1-beta-D-fructofuranosyl-(2->1)-]n+1 alpha-D-glucopyranoside = [1-beta-D-fructofuranosyl-(2->1)-]m alpha-D-glucopyranoside + [1-beta-D-fructofuranosyl-(2->1)-]n+1 beta-D-fructofuranosyl-(2->6)-alpha-D-glucopyranoside (m > 0, n >= 0)

Swiss-Prot proteins (2 in 2 organisms):
- Allium cepa (Onion): P92916
- Asparagus officinalis (Garden asparagus): FT1 (Q5FC15)

This is EC 2.4.1.243, 6(G)-fructosyltransferase.
Other names: 6(G)-FFT; 6(G)-fructotransferase; 6(G)-FT; fructan:fructan 6(G)-fructosyltransferase
Class: Transferases (EC 2.-.-.-) > Glycosyltransferases (EC 2.4.-.-) > Hexosyltransferases (EC 2.4.1.-)
Comments:
- This enzyme catalyzes the transfer of the terminal (2->1)-linked beta-D-fructosyl group of a mono- or oligosaccharide substituent on O-1 of the fructose residue of sucrose onto O-6 of its glucose residue.
- For example, if 1-kestose [1(F)-(beta-D-fructofuranosyl)sucrose] is both the donor and recipient in the reaction shown above, i.e., if m = 1 and n = 1, then the products will be sucrose and 6(G)-di-beta-D-fructofuranosylsucrose.
- In this notation, the superscripts F and G are used to specify whether the fructose or glucose residue of the sucrose carries the substituent; alternatively, this may be indicated by the presence and/or absence of primes.
- Sucrose cannot be a donor substrate in the reaction (i.e. m cannot be zero) and inulin cannot act as an acceptor.
- Side reactions catalyzed are transfer of a beta-D-fructosyl group between compounds of the structure 1(F)-(1-beta-D-fructofuranosyl)m-6(G)-(1-beta-D-fructofuranosyl)n sucrose, where m >= 0 and n = 1 for the donor, and m >= 0 and n >= 0 for the acceptor.
